Compound: Bendroflumethiazide
KEGG compound C07758

## Properties
  Formula: C15H14F3N3O4S2
  Exact mass: 421.0378
  Mol weight: 421.42

## Comment
  Same as: D00650

## Cross-references
  CAS: 73-48-3
  PubChem: 9960
  NIKKAJI: J1.428A
